hesperetin 7-(6-O-alpha-L-rhamnopyranosyl-beta-D-glucopyranoside) 6-O-alpha-rhamnopyranosyl-beta-glucohydrolase
KEGG reaction R09534

Equation
Hesperidin + H2O <=> Hesperetin + Rutinose

Compounds
H2O (C00001, H2O)
Hesperetin (C01709, C16H14O6)
Rutinose (C08247, C12H22O10)
Hesperidin (C09755, C28H34O15)

Substrate-product pairs
Hesperetin / Hesperidin (RC00171)
Rutinose / Hesperidin (RC00714)

Enzymes
hesperidin 6-O-alpha-L-rhamnosyl-beta-D-glucosidase (EC 3.2.1.168)

Cross-references
RHEA: 28137
